L-valine biosynthesis in Psychrobacter sp. (strain PRwf-1)

Class: Amino-acid biosynthesis

Sub-pathway: L-valine from pyruvate
Step 2 of 4: Ketol-acid reductoisomerase (NADP(+)), gene ilvC (PsycPRwf_0611), UniProt A5WD25, EC 1.1.1.86
  (2R)-2,3-dihydroxy-3-methylbutanoate + NADP(+) = (2S)-2-acetolactate + NADPH + H(+) [RHEA:22068]
  (2R,3R)-2,3-dihydroxy-3-methylpentanoate + NADP(+) = (S)-2-ethyl-2-hydroxy-3-oxobutanoate + NADPH + H(+) [RHEA:13493]
  Cofactors: Mg(2+)
  Function: Involved in the biosynthesis of branched-chain amino acids (BCAA). Catalyzes an alkyl-migration followed by a ketol-acid reduction of (S)-2-acetolactate (S2AL) to yield (R)-2,3-dihydroxy-isovalerate. In the isomerase reaction, S2AL is rearranged via a Mg-dependent methyl migration to produce 3-hydroxy-3-methyl-2-ketobutyrate (HMKB). In the reductase reaction, this 2-ketoacid undergoes a metal-dependent reduction by NADPH to yield (R)-2,3-dihydroxy-isovalerate.
  Evidence for the pathway: by sequence model
